Gata1 (MGI:MGI:95661)
Organism: Mus musculus
Type: Gene Ontology causal activity model

Annotated activities:
- Gata1 has DNA binding [direct assay: PMID 15613485]
- Gata1 has DNA binding, bending [direct assay: PMID 21436399]
- Gata1 has DNA-binding transcription activator activity, RNA polymerase II-specific; input Thpo; occurs in SO:0001668 [direct assay: PMID 9427697]
- Gata1 has DNA-binding transcription activator activity, RNA polymerase II-specific; input Klf1; occurs in SO:0001668 [direct assay: PMID 8195185]
- Gata1 has DNA-binding transcription activator activity, RNA polymerase II-specific; input Nfe2; occurs in SO:0001668 [direct assay: PMID 9230307]
- Gata1 has DNA-binding transcription activator activity, RNA polymerase II-specific; input Cmtm2a; occurs in SO:0001668 [direct assay: PMID 19398553]
- Gata1 has DNA-binding transcription factor activity, RNA polymerase II-specific [direct assay: PMID 8524811]
- Gata1 has RNA polymerase II cis-regulatory region sequence-specific DNA binding; input Hbb [direct assay: PMID 7896801]
- Gata1 has chromatin binding; input Hba-a1 [direct assay: PMID 19011221]
- Gata1 has chromatin binding; input Ifng; occurs in dendritic cell [direct assay: PMID 17505015]
- Gata1 has chromatin binding; input Hbb-b1 [direct assay: PMID 19011221]
- Gata1 has chromatin binding; input Spi1; occurs in dendritic cell [direct assay: PMID 17505015]
- Gata1 acts causally upstream of or within erythrocyte differentiation [mutant phenotype: PMID 9576834]
- Gata1 acts causally upstream of or within negative regulation of cell population proliferation [mutant phenotype: PMID 9233806]
- Gata1 acts causally upstream of or within negative regulation of apoptotic process [mutant phenotype: PMID 7568185]
- Gata1 acts causally upstream of or within myeloid cell differentiation (occurs in extraembryonic component; results in acquisition of features of erythroblast) [mutant phenotype: PMID 8901585]
- Gata1 acts causally upstream of or within positive regulation of osteoblast proliferation [mutant phenotype: PMID 15005853]
- Gata1 acts causally upstream of or within in utero embryonic development [mutant phenotype: PMID 9576834]
- Gata1 acts causally upstream of or within platelet formation [mutant phenotype: PMID 9233806]
- Gata1 acts causally upstream of or within positive regulation of transcription by RNA polymerase II [direct assay: PMID 19411634, PMID 8524811]
- Gata1 acts causally upstream of or within positive regulation of transcription by RNA polymerase II (input Klf1) [direct assay: PMID 8195185]
- Gata1 acts causally upstream of or within embryonic hemopoiesis [mutant phenotype: PMID 9576834]
- Gata1 acts causally upstream of or within cell development (occurs in megakaryocyte) [mutant phenotype: PMID 9233806]
- Gata1 acts causally upstream of or within regulation of primitive erythrocyte differentiation [genetic interaction: PMID 14504093]
- Gata1 acts causally upstream of or within negative regulation of transcription by RNA polymerase II (occurs in dendritic cell; input Spi1) [direct assay: PMID 17505015]
- Gata1 acts causally upstream of or within myeloid cell differentiation (occurs in extraembryonic component; results in acquisition of features of primitive red blood cell) [mutant phenotype: PMID 9139715]
- Gata1 acts causally upstream of or within dendritic cell differentiation (results in acquisition of features of dendritic cell) [direct assay: PMID 17505015]
- Gata1 acts causally upstream of or within positive regulation of transcription by RNA polymerase II (input Nfe2) [direct assay: PMID 9230307]
- Gata1 acts causally upstream of or within negative regulation of bone mineralization [mutant phenotype: PMID 15005853]
- Gata1 acts causally upstream of or within erythrocyte differentiation (results in acquisition of features of erythrocyte) [mutant phenotype: PMID 7867497]
- Gata1 acts causally upstream of or within cell-cell signaling (occurs in femur) [mutant phenotype: PMID 15005853]
- Gata1 acts causally upstream of or within megakaryocyte differentiation [genetic interaction: PMID 9230307]
- Gata1 acts causally upstream of or within positive regulation of transcription by RNA polymerase II (input Ifng) [direct assay: PMID 17505015]
- Gata1 acts causally upstream of or within erythrocyte differentiation (occurs in liver; results in acquisition of features of erythrocyte) [mutant phenotype: PMID 1987478]
- Gata1 acts causally upstream of or within homeostasis of number of cells within a tissue [genetic interaction: PMID 14504093]
- Gata1 acts causally upstream of or within negative regulation of transcription by RNA polymerase II [genetic interaction: PMID 19411634]
- Gata1 acts causally upstream of or within megakaryocyte differentiation (results in acquisition of features of megakaryocyte) [mutant phenotype: PMID 9233806]
- Gata1 acts causally upstream of or within myeloid cell differentiation (results in acquisition of features of erythroblast) [mutant phenotype: MGI:MGI:81144]
- Gata1 acts causally upstream of or within positive regulation of transcription by RNA polymerase II (input Thpo) [direct assay: PMID 9427697]
- Gata1 has p53 binding; input Trp53 [physical interaction: PMID 19411634]
- Gata1 has protein binding; input Med1 [physical interaction: PMID 11724781]
- Gata1 has protein binding; input Kpnb1 [physical interaction: PMID 17548362]
- Gata1 has protein binding; input Ikzf1 [physical interaction: PMID 21245044]
- Gata1 has protein binding; input Cdk9 [physical interaction: PMID 21245044]
- Gata1 has protein binding; input Zfpm1 [physical interaction: PMID 9230307]
- Gata1 has sequence-specific DNA binding [direct assay: PMID 8524811, PMID 9787185]
- Gata1 has sequence-specific DNA binding; input Klf1 [direct assay: PMID 8195185]
Other statements:
- Gata1 (located in nucleus (part of Sertoli cell; part of seminiferous tubule)) [direct assay: PMID 7924983]
- Gata1 (located in nucleus (part of dendritic cell)) [direct assay: PMID 17505015]
- Gata1 (located in nucleus) [direct assay: PMID 21245044]
- Gata1 (located in nucleus) [direct assay: PMID 8524811]